SLAIN2 (SLAIN motif family, member 2)
Signalling relations curated in SPIKE. Organism: Homo sapiens.

- Interacts with: YWHAZ [PMID 15161933]